# Calcb
Organism: Mus musculus
Protein name: Calcitonin gene-related peptide 2

Receptors in cell-cell communication lists:
Calcrl (Calcitonin gene-related peptide type 1 receptor): listed by Baccin 2020, Cain 2020, ConnectomeDB2025, NicheNet v1, Skelly 2018, Yuzwa 2016; inferred from the human pair; other ligand; curators' verdict: not expressed; PMID 27784654, 12196113
Calcr (Calcitonin receptor): listed by Baccin 2020, Cain 2020, ConnectomeDB2025, NicheNet v1, Skelly 2018; inferred from the human pair; other ligand; curators' verdict: not expressed; PMID 15692146
Ramp1 (Receptor activity-modifying protein 1): listed by Baccin 2020, Cain 2020, ConnectomeDB2025, NicheNet v1, Skelly 2018; inferred from the human pair; other ligand; curators' verdict: not expressed; PMID 15692146, 18599553, 27784654, 9620797, 12529937
Ramp3 (Receptor activity-modifying protein 3): listed by ConnectomeDB2025, NicheNet v1; inferred from the human pair; predicted; PMID 15692146, 18599553, 26423127
Adcyap1r1 (Pituitary adenylate cyclase-activating polypeptide type I receptor): listed by NicheNet v1; predicted
Adora2a (Adenosine receptor A2a): listed by NicheNet v1; predicted
Adora2b (Adenosine receptor A2b): listed by NicheNet v1; predicted
Adrb1 (Beta-1 adrenergic receptor): listed by NicheNet v1; predicted
Adrb2 (Beta-2 adrenergic receptor): listed by NicheNet v1; predicted
Adrb3 (Beta-3 adrenergic receptor): listed by NicheNet v1; predicted
Avpr2 (Vasopressin V2 receptor): listed by NicheNet v1; predicted
Calcr+Ramp1: listed by CellChatDB v2; CALC signalling; secreted signaling; PMID 30741933, 18599553
Calcr+Ramp2: listed by CellChatDB v2; CALC signalling; secreted signaling; PMID 30741933, 18599553
Calcr+Ramp3: listed by CellChatDB v2; CALC signalling; secreted signaling; PMID 30741933, 18599553
Crhr1 (Corticotropin-releasing hormone receptor 1): listed by NicheNet v1; predicted
Crhr2 (Corticotropin-releasing hormone receptor 2): listed by NicheNet v1; predicted
Drd1 (Dopamine receptor D1): listed by NicheNet v1; predicted
Drd5 (Dopamine receptor D5): listed by NicheNet v1; predicted
Fshr (Follicle-stimulating hormone receptor): listed by NicheNet v1; predicted
Gcgr (Glucagon receptor): listed by NicheNet v1; predicted
Ghrhr (Growth hormone-releasing hormone receptor): listed by NicheNet v1; predicted
Gipr (Gastric inhibitory polypeptide receptor): listed by NicheNet v1; predicted
Glp1r (Glucagon-like peptide 1 receptor): listed by NicheNet v1; predicted
Glp2r (Glucagon-like peptide 2 receptor): listed by NicheNet v1; predicted
Gpbar1 (G protein-coupled bile acid receptor 1): listed by NicheNet v1; predicted
Gpr15 (G protein-coupled receptor 15): listed by NicheNet v1; predicted
Gpr150 (Probable G protein-coupled receptor 150): listed by NicheNet v1; predicted
Gpr176 (G protein-coupled receptor 176): listed by NicheNet v1; predicted
Gpr20 (G protein-coupled receptor 20): listed by NicheNet v1; predicted
Gpr25 (C-X-C chemokine receptor GPR25): listed by NicheNet v1; predicted
Gpr27 (Probable G protein-coupled receptor 27): listed by NicheNet v1; predicted
Gpr45 (Protein carrier GPR45): listed by NicheNet v1; predicted
Gpr83 (G protein-coupled receptor 83): listed by NicheNet v1; predicted
Gpr84 (G protein-coupled receptor 84): listed by NicheNet v1; predicted
Hrh2 (Histamine H2 receptor): listed by NicheNet v1; predicted
Htr4 (5-hydroxytryptamine receptor 4): listed by NicheNet v1; predicted
Htr6 (5-hydroxytryptamine receptor 6): listed by NicheNet v1; predicted
Htr7 (5-hydroxytryptamine receptor 7): listed by NicheNet v1; predicted
Lhcgr (Lutropin-choriogonadotropic hormone receptor): listed by NicheNet v1; predicted
Mc1r (Melanocyte-stimulating hormone receptor): listed by NicheNet v1; predicted
Mc2r (Adrenocorticotropic hormone receptor): listed by NicheNet v1; predicted
Mc3r (Melanocortin receptor 3): listed by NicheNet v1; predicted
Mc4r (Melanocortin receptor 4): listed by NicheNet v1; predicted
Mc5r (Melanocortin receptor 5): listed by NicheNet v1; predicted
Npsr1 (Neuropeptide S receptor): listed by NicheNet v1; predicted
Ptgdr (Prostaglandin D2 receptor): listed by NicheNet v1; predicted
Ptger2 (Prostaglandin E2 receptor EP2 subtype): listed by NicheNet v1; predicted
Ptger4 (Prostaglandin E2 receptor EP4 subtype): listed by NicheNet v1; predicted
Ptgir (Prostacyclin receptor): listed by NicheNet v1; predicted
Pth1r (Parathyroid hormone/parathyroid hormone-related peptide receptor): listed by NicheNet v1; predicted
Pth2r (Parathyroid hormone 2 receptor): listed by NicheNet v1; predicted
Ramp2 (Receptor activity-modifying protein 2): listed by NicheNet v1; predicted
Rxfp1 (Relaxin receptor 1): listed by NicheNet v1; predicted
Rxfp2 (Relaxin receptor 2): listed by NicheNet v1; predicted
Sctr (Secretin receptor): listed by NicheNet v1; predicted
Taar1 (Trace amine-associated receptor 1): listed by NicheNet v1; predicted
Tshr (Thyrotropin receptor): listed by NicheNet v1; predicted
Vipr1 (Vasoactive intestinal polypeptide receptor 1): listed by NicheNet v1; predicted
Vipr2 (Vasoactive intestinal polypeptide receptor 2): listed by NicheNet v1; predicted